A compound

Properties:
Formula: C22H34O2
Exact mass: 330.2559
Mol weight: 330.50

Reactions:
(7Z,10Z,13Z,16Z,19Z)-Docosapentaenoyl-CoA + H2O <=> CoA + this compound (R08189, EC 3.1.2.-)

Pathways:
Biosynthesis of unsaturated fatty acids (map01040)

Classification:
Lipids > FA  Fatty acyls > FA01 Fatty Acids and Conjugates > FA0103 Unsaturated fatty acids > Polyunsaturated fatty acids
Lipids > FA  Fatty acyls > FA04 Docosanoids > FA0400 Other Docosanoids

Name of this compound: (7Z,10Z,13Z,16Z,19Z)-Docosapentaenoic acid
KEGG compound C16513
Also called: (7Z,10Z,13Z,16Z,19Z)-Docosa-7,10,13,16,19-pentaenoic acid; Docosapentaenoic acid; 7Z,10Z,13Z,16Z,19Z-Docosapentaenoic acid

Cross-references:
CAS: 24880-45-3
PubChem: 49661773
ChEBI: 53488
LIPIDMAPS: LMFA04000044
J-GLOBAL: J490.555E
